Reaction: succinate + a quinone = a quinol + fumarate
Mass and charge balanced.
Compounds:
- succinate (MNXM25; chebi:30031), C4H4O4, charge -2, SMILES O=C([O-])CCC(=O)[O-]
- a quinone (MNXM740099; chebi:132124), C6O2*4, charge 0, SMILES [*]C1=C([*])C(=O)C([*])=C([*])C1=O
- a quinol (MNXM56807; chebi:24646), C6H2O2*4, charge 0, SMILES [*]C1=C([*])C(O)=C([*])C([*])=C1O
- fumarate (MNXM737340; chebi:29806), C4H2O4, charge -2, SMILES O=C([O-])/C=C/C(=O)[O-]

The same reaction in each source database:
- Rhea: a quinone + succinate = fumarate + a quinol

Names: succinate dehydrogenase
EC numbers: 1.3.5.1 (succinate dehydrogenase)
Source identifiers: Rhea 40523
MetaNetX MNXR167828
